Network: CYP11B1 deficiency in steroid hormone biosynthesis
KEGG network element N00760, Homo sapiens
Type: Variant

Definition:
Progesterone -- CYP17A1 >> CYP21A2 >> CYP11B1* // Cortisol -- HSD11B2 -> Cortisone

Steps:
1. Progesterone is processed by CYP17A1, then CYP21A2.
2. The mutant CYP11B1* fails to convert the product of CYP21A2 to Cortisol.
3. Downstream of the block: Cortisol is converted or moved to Cortisone by HSD11B2.

Variants:
* 1584v1 (CYP11B1*)  CYP11B1 deficiency

Metabolites:
* Progesterone (C00410)
* Cortisol (C00735)
* Cortisone (C00762)

Genes:
* CYP17A1; cytochrome P450 family 17 subfamily A member 1 (GeneID 1586)
* CYP21A2; cytochrome P450 family 21 subfamily A member 2 (GeneID 1589)
* CYP11B1; cytochrome P450 family 11 subfamily B member 1 (GeneID 1584)
* HSD11B2; hydroxysteroid 11-beta dehydrogenase 2 (GeneID 3291)

Network maps:
* Steroid hormone biosynthesis (nt06019)

Diseases:
* Congenital adrenal hyperplasia (H00216)

References:
* White PC et al. A mutation in CYP11B1 (Arg-448----His) associated with steroid 11 beta-hydroxylase deficiency in Jews of Moroccan origin. J Clin Invest 87:1664-7 (1991) PMID:2022736
